Proposed regulatory mechanism illustrating the role of hypoxic BMSC‐derived EVs containing miR‐328‐3p in lung cancer
Hypoxic bone marrow mesenchymal cell‐extracellular vesicles containing miR‐328‐3p promote lung cancer progression via the NF2‐mediated Hippo axis. Xi Liu, et al. J Cell Mol Med. 2021 Jan;25(1):96-109. PMC7810954, F8

The proposed regulatory mechanism illustrating the role of hypoxic BMSC‐derived EVs containing miR‐328‐3p in lung cancer. miR‐328‐3p can be delivered from BMSCs to lung cancer cells by hypoxic BMSC‐derived EVs, thereby targeting NF2 in lung cancer cells. The down‐regulation of NF2 leads to the inhibition of the Hippo pathway, which promotes the proliferation, migration, invasion and EMT of lung cancer cells
